Ortholog: cytochrome P450 family 2 subfamily C
KEGG ortholog K07413
Symbol: CYP2C
EC: 1.14.14.1

[Reactions catalysed]
  Dehydroepiandrosterone + H+ + Oxygen + NADPH <=> 16alpha-Hydroxydehydroepiandrosterone + NADP+ + H2O (R03408)
  15(S)-HPETE <=> 15H-11,12-EETA (R07042)
  15(S)-HPETE <=> 11H-14,15-EETA (R07043)
  Arachidonate + Oxygen + NADPH + H+ <=> 14,15-EET + NADP+ + H2O (R07048)
  Arachidonate + Oxygen + NADPH + H+ <=> 11,12-EET + NADP+ + H2O (R07050)
  Arachidonate + Oxygen + NADPH + H+ <=> 8,9-EET + NADP+ + H2O (R07051)
  Arachidonate + Oxygen + NADPH + H+ <=> 5,6-EET + NADP+ + H2O (R07052)
  Arachidonate + Oxygen + NADPH + H+ <=> 16(R)-HETE + NADP+ + H2O (R07054)
  Linoleate + Oxygen + NADPH + H+ <=> 9(10)-EpOME + NADP+ + H2O (R07055)
  Linoleate + Oxygen + NADPH + H+ <=> 12(13)-EpOME + NADP+ + H2O (R07056)
  Retinoate + [Reduced NADPH---hemoprotein reductase] + Oxygen <=> all-trans-18-Hydroxyretinoic acid + [Oxidized NADPH---hemoprotein reductase] + H2O (R08390)
  Retinoate + [Reduced NADPH---hemoprotein reductase] + Oxygen <=> all-trans-4-Hydroxyretinoic acid + [Oxidized NADPH---hemoprotein reductase] + H2O (R08392)

[Pathways]
  Steroid hormone biosynthesis (map00140)
  Arachidonic acid metabolism (map00590)
  Linoleic acid metabolism (map00591)
  Retinol metabolism (map00830)
  Metabolic pathways (map01100)
  Serotonergic synapse (map04726)
  Inflammatory mediator regulation of TRP channels (map04750)
  Chemical carcinogenesis - DNA adducts (map05204)

[Functional classification]
  KEGG Orthology (KO) > Brite Hierarchies > Protein families: metabolism > Cytochrome P450
  Enzymes > 1. Oxidoreductases > 1.14  Acting on paired donors, with incorporation or reduction of molecular oxygen > 1.14.14  With reduced flavin or flavoprotein as one donor, and incorporation of one atom of oxygen into the other donor > 1.14.14.1  unspecific monooxygenase
  Cytochrome P450 > Cytochrome P450, animal type > CYP2 family

[Genes in model organisms]
  Homo sapiens (human): CYP2C19, CYP2C8, CYP2C9, CYP2C18
  Mus musculus (house mouse): Cyp2c69, Cyp2c50, Cyp2c29, Cyp2c37, Cyp2c38, Cyp2c39, Cyp2c40, Cyp2c70, Cyp2c23, Cyp2c54, Cyp2c68, Cyp2c67, Cyp2c66, Cyp2c55, Cyp2c65
  Rattus norvegicus (rat): Cyp2c55, Cyp2c7l1, 100911718, Cyp2c66, Cyp2c6v1l1, 120098584, 134483996, 134484003, 134485234, Cyp2c22, Cyp2c13, Cyp2c12, Cyp2c11, Cyp2c7, Cyp2c6, Cyp2c24, Cyp2c23

[References]
  Imai Y et al. Comparison of primary structures deduced from cDNA nucleotide sequences for various forms of liver microsomal cytochrome P-450 from phenobarbital-treated rabbits. Biochemistry 27:80-8 (1988) PMID:2831965 [CYP2C2]
  Kimura H et al. Complementary DNA cloning of cytochrome P-450s related to P-450(M-1) from the complementary DNA library of female rat livers. Predicted primary structures for  P-450f, PB-1, and PB-1-related protein with a bizarre replacement block and their mode of transcriptional expression. J Biol Chem 263:701-7 (1988) PMID:3335521 [CYP2C7]
  Biagini C and Celier C. cDNA-directed expression of two allelic variants of cytochrome P450 2C11 using COS1 and SF21 insect cells. Arch Biochem Biophys 326:298-305 (1996) PMID:8611037 [CYP2C11]
  Imai Y. Cytochrome P-450 related to P-4504 from phenobarbital-treated rabbit liver: molecular cloning of cDNA and characterization of cytochrome P-450 obtained by its expression in yeast cells. J Biochem 101:1129-39 (1987) PMID:2820951 [CYP2C14]
  Cook EA et al. cDNA and deduced amino acid sequence of a novel cytochrome P-450 from female rat liver mRNA with high homology to P-450 IIC family. Nucleic Acids Res 18:7156 (1990) PMID:2263487 [CYP2C23]
  Sakuma T et al. Sex-related differences in the expression of cytochrome P450 in hamsters: cDNA cloning and examination of the expression of three distinct CYP2C cDNAs. Mol Pharmacol 45:228-36 (1994) PMID:8114672 [CYP2C25 CYP2C26 CYP2C27]
  Sakuma T et al. Isolation and characterization of a new cDNA clone belonging to the cytochrome P450 2C gene subfamily in hamsters. Arch Biochem Biophys 319:267-73 (1995) PMID:7771794 [CYP2C28]
  Matsunaga T et al. cDNA cloning and sequence of CYP2C29 encoding P-450 MUT-2, a microsomal aldehyde oxygenase. Biochim Biophys Acta 1184:299-301 (1994) PMID:8130255 [CYP2C29]
  Luo G et al. Cloning and expression of murine CYP2Cs and their ability to metabolize arachidonic acid. Arch Biochem Biophys 357:45-57 (1998) PMID:9721182 [CYP2C37]
  Blaisdell J et al. Isolation of a new canine cytochrome P450 CDNA from the cytochrome P450 2C subfamily (CYP2C41) and evidence for polymorphic differences in its expression. Drug Metab Dispos 26:278-83 (1998) PMID:9492393 [CYP2C41]
  Wang H et al. Cloning, expression, and characterization of three new mouse cytochrome p450 enzymes and partial characterization of their fatty acid oxidation activities. Mol Pharmacol 65:1148-58 (2004) PMID:15102943 [CYP2C50]
  Emi Y et al. A different cytochrome P450 form is induced in primary cultures of rat hepatocytes. Proc Natl Acad Sci U S A 87:9746-50 (1990) PMID:2263625 [CYP2C70]
